Reaction: ATP + 3-Amino-4,7-dihydroxy-8-methylcoumarin + 3-Methyl-4-hydroxybenzoate <-> Diphosphate + AMP + Novobiocic acid analog (SABIO-RK)

Streptomyces niveus: 8-demethylnovobiocic acid synthase (EC 6.3.1.15), novL (Q9L9F6). Source: Mass spectrometric characterization of a three-enzyme tandem reaction for assembly and modification of the novobiocin skeleton (PMID 15218104).
  - 3-Amino-4,7-dihydroxy-8-methylcoumarin + 3-Methyl-4-hydroxybenzoate + ATP => Diphosphate + AMP + Novobiocic acid analog; rate law Sequential Bi Bi; pH 7.5; concentration(3-Methyl-4-hydroxybenzoate) 2.5e-05 to 0.0006 M, concentration(3-Amino-4,7-dihydroxy-8-methylcoumarin) 0.0002 M, Km(3-Methyl-4-hydroxybenzoate) 0.00036 ± 3e-05 M, kcat/Km(3-Methyl-4-hydroxybenzoate) 1017 ± 666.7 M^-1 s^-1, kcat 0.36 ± 0.01 s^-1, concentration(ATP) 0.005 M